7-cyano-7-deazaguanine biosynthesis in Pseudomonas aeruginosa (strain ATCC 15692 / DSM 22644 / CIP 104116 / JCM 14847 / LMG 12228 / 1C / PRS 101 / PAO1)

Class: Purine metabolism

Member: 7-cyano-7-deazaguanine synthase, gene queC (PA0976), UniProt Q9I4Z2, EC 6.3.4.20
  7-carboxy-7-carbaguanine + NH4(+) + 2 ATP => 7-cyano-7-carbaguanine + 2 AMP + 2 diphosphate + 2 H(+) [RHEA:27982]
  7-carboxy-7-carbaguanine + ATP + H(+) => 7-carboxyadenylyl-7-carbaguanine + diphosphate [RHEA:85175]
  7-carboxyadenylyl-7-carbaguanine + NH4(+) => 7-amido-7-carbaguanine + AMP + 2 H(+) [RHEA:85179]
  7-amido-7-carbaguanine + ATP => 7-iminomethyladenylyl-7-carbaguanine + diphosphate [RHEA:85183]
  7-iminomethyladenylyl-7-carbaguanine => 7-cyano-7-carbaguanine + AMP + H(+) [RHEA:85187]
  Cofactors: Zn(2+)
  Function: Catalyzes the ATP-dependent conversion of 7-carboxy-7-deazaguanine (CDG) to 7-cyano-7-deazaguanine (preQ(0)).
  Evidence for the pathway: by sequence model
